Pathway: 1,6-anhydro-N-acetylmuramate degradation
Organism: Pasteurella multocida (strain Pm70)

Class: Amino-sugar metabolism

Member: Anhydro-N-acetylmuramic acid kinase, gene anmK (PM1831), UniProt Q9CK07, EC 2.7.1.170
  1,6-anhydro-N-acetyl-beta-muramate + ATP + H2O = N-acetyl-D-muramate 6-phosphate + ADP + H(+) [RHEA:24952]
  Evidence for the pathway: by sequence model
Member: N-acetylmuramic acid 6-phosphate etherase, gene murQ (PM1576), UniProt P57951, EC 4.2.1.126
  N-acetyl-D-muramate 6-phosphate + H2O = N-acetyl-D-glucosamine 6-phosphate + (R)-lactate [RHEA:26410]
  Evidence for the pathway: by sequence model
